UDP-alpha-D-glucose:oleanolate 3-O-glucosyltransferase
KEGG reaction R12389

[Equation]
UDP-glucose + Oleanolic acid <=> UDP + Oleanolate 3-O-beta-D-glucoside

[Compounds]
- UDP (C00015, C9H14N2O12P2)
- UDP-glucose (C00029, C15H24N2O17P2)
- Oleanolic acid (C17148, C30H48O3)
- Oleanolate 3-O-beta-D-glucoside (C22130, C36H58O8)

[Substrate-product pairs]
- Oleanolic acid / Oleanolate 3-O-beta-D-glucoside (RC00049)

[Enzymes]
- oleanolate 3-O-glucosyltransferase (EC 2.4.1.368)

[Orthologs]
- oleanolate 3-O-glucosyltransferase (UGT73C10_11, K23525)
